MNXR203086: reaction in the MetaNetX namespace

Reaction: tRNA(Arg) (MNXM1091268) + tRNA(Tyr) (MNXM1091294) + cyclo(L-arginyl-L-tyrosyl) (MNXM1411126) = L-Tyrosyl-tRNA(Tyr) (MNXM741214) + L-Arginyl-tRNA(Arg) (MNXM741229)
Not balanced or not checked.
Compounds:
- tRNA(Arg) (MNXM1091268; rheaG:9658)
- tRNA(Tyr) (MNXM1091294; rheaG:9707)
- cyclo(L-arginyl-L-tyrosyl) (MNXM1411126; chebi:230543), C15H22N5O3, charge 1, SMILES NC(=[NH2+])NCCC[C@@H]1NC(=O)[C@H](CC2=CC=C(O)C=C2)NC1=O
- L-Tyrosyl-tRNA(Tyr) (MNXM741214; biggM:tyrtrna), C19H21N6O5*, charge 0, SMILES [*]CC1OC(N2C=NC3=C2N=CN=C3N)C(OC(=O)C(N)CC2=CC=C(O)C=C2)C1O
- L-Arginyl-tRNA(Arg) (MNXM741229; biggM:argtrna), C16H26N9O4*, charge 2, SMILES [*]CC1OC(N2C=NC3=C2N=CN=C3N)C(OC(=O)C([NH3+])CCCNC(N)=[NH2+])C1O

The same reaction in each source database:
- Rhea 79847: L-tyrosyl-tRNA(Tyr) + L-arginyl-tRNA(Arg) = cyclo(L-arginyl-L-tyrosyl) + tRNA(Tyr) + tRNA(Arg) + H(+)
